Regulator: 1-(1-naphthalenyl)piperazine
Type: chemical
Organism: Homo sapiens
Identifier: CHEBI:108599

Targets:
1. 1-(1-naphthalenyl)piperazine (chemical) down-regulates the activity of HTR2B by chemical inhibition. PMID 9459568